Reaction: Diphosphate + D-Fructose 6-phosphate <-> Phosphate + D-Fructose 1,6-bisphosphate (SABIO-RK) (part 1 of 2)

Acholeplasma laidlawii: diphosphate---fructose-6-phosphate 1-phosphotransferase (EC 2.7.1.90). Source: PPi-dependent phosphofructotransferase (phosphofructokinase) activity in the mollicutes (mycoplasma) Acholeplasma laidlawii (PMID 3001032).
  - forward direction; rate law Sequential; pH 7.5, 21 °C; concentration(D-Fructose 6-phosphate) 3.6e-05 to 0.00074 M, concentration(unknown compound) 0.03125 mg/ml, concentration(Diphosphate) 5e-06 to 0.0003 M, Km(Diphosphate) 0.00011 ± 4e-05 M, Km(D-Fructose 6-phosphate) 0.00065 ± 0.00015 M, Vmax 0.0006483 ± 8e-06 M s^-1, Ki(Diphosphate) 0.00039 ± 0.00011 M
Brassica nigra: diphosphate---fructose-6-phosphate 1-phosphotransferase (EC 2.7.1.90). Source: Purification and characterization of pyrophosphate-dependent phosphofructokinase from phosphate-starved Brassica nigra suspension cells (PMID 8819330).
  - forward direction; tissue cell suspension culture; rate law Michaelis-Menten; pH 6.8, 25 °C; concentration(Diphosphate) 0.0004 M, Vmax 4.333e-05 mol s^-1 g^-1, Km(D-Fructose 6-phosphate) 0.003 M, concentration(D-Fructose 6-phosphate) 0 to 0.005 M
  - forward direction; tissue cell suspension culture; activated by D-Fructose 2,6-bisphosphate; rate law Michaelis-Menten; pH 6.8, 25 °C; Vmax 0.0004333 mol s^-1 g^-1, concentration(Diphosphate) 0.0004 M, concentration(D-Fructose 6-phosphate) 0 to 0.005 M, concentration(D-Fructose 2,6-bisphosphate) 5e-06 M, Km(D-Fructose 6-phosphate) 5e-05 M
  - forward direction; tissue cell suspension culture; activated by D-Fructose 2,6-bisphosphate; rate law Activation; pH 6.8, 25 °C; concentration(Diphosphate) 0.0004 M, concentration(D-Fructose 6-phosphate) 0.005 M, Activation constant(D-Fructose 2,6-bisphosphate) 1.5e-08 M
  - forward direction; tissue cell suspension culture; activated by D-Fructose 2,6-bisphosphate
  - forward direction; tissue cell suspension culture; activated by D-Fructose 2,6-bisphosphate; inhibited by ADP
  - forward direction; tissue cell suspension culture; activated by D-Fructose 2,6-bisphosphate; inhibited by ATP
  - forward direction; tissue cell suspension culture; activated by D-Fructose 2,6-bisphosphate; inhibited by Phosphoenolpyruvate
  - reverse direction; tissue cell suspension culture; rate law Michaelis-Menten; pH 6.8, 25 °C; Vmax 0.0001333 mol s^-1 g^-1, concentration(D-Fructose 1,6-bisphosphate) 0 to 0.0005 M, Km(D-Fructose 1,6-bisphosphate) 4.7e-05 M, concentration(Phosphate) 0.005 M
  - reverse direction; tissue cell suspension culture; activated by D-Fructose 2,6-bisphosphate; rate law Michaelis-Menten; pH 6.8, 25 °C; Km(D-Fructose 1,6-bisphosphate) 9e-06 M, concentration(Phosphate) 0.005 M, Vmax 0.0004 mol s^-1 g^-1, concentration(D-Fructose 1,6-bisphosphate) 0 to 0.0005 M, concentration(D-Fructose 2,6-bisphosphate) 5e-06 M
  - reverse direction; tissue cell suspension culture; activated by D-Fructose 2,6-bisphosphate; rate law Activation; pH 6.8, 25 °C; Activation constant(D-Fructose 2,6-bisphosphate) 4.9e-08 M, concentration(D-Fructose 1,6-bisphosphate) 0.0005 M, concentration(Phosphate) 0.005 M
  - reverse direction; tissue cell suspension culture; activated by D-Fructose 2,6-bisphosphate
  - reverse direction; tissue cell suspension culture; activated by D-Fructose 2,6-bisphosphate; inhibited by ADP
  - reverse direction; tissue cell suspension culture; activated by D-Fructose 2,6-bisphosphate; inhibited by ATP
  - reverse direction; tissue cell suspension culture; activated by D-Fructose 2,6-bisphosphate; inhibited by Phosphoenolpyruvate
  - forward direction; tissue cell suspension culture; rate law Hill Cooperativity; pH 6.8, 25 °C; concentration(D-Fructose 6-phosphate) 0.005 M, concentration(Diphosphate) 0 to 0.0004 M, S_half(Diphosphate) 5e-05 M, Vmax 4.333e-05 mol s^-1 g^-1, Hill coefficient(Diphosphate) 4
  - forward direction; tissue cell suspension culture; activated by D-Fructose 2,6-bisphosphate; rate law Michaelis-Menten; pH 6.8, 25 °C; concentration(D-Fructose 2,6-bisphosphate) 5e-06 M, concentration(D-Fructose 6-phosphate) 0.005 M, concentration(Diphosphate) 0 to 0.0004 M, Vmax 0.0004333 mol s^-1 g^-1, Km(Diphosphate) 1.5e-05 M
  - forward direction; tissue cell suspension culture; activated by D-Fructose 2,6-bisphosphate; rate law Activation; pH 6.8, 25 °C; Activation constant(D-Fructose 2,6-bisphosphate) 4.9e-08 M, concentration(Diphosphate) 5e-05 M, concentration(D-Fructose 6-phosphate) 0.0001 M
  - forward direction; tissue cell suspension culture; activated by D-Fructose 2,6-bisphosphate; rate law Activation; pH 6.8, 25 °C; Activation constant(D-Fructose 2,6-bisphosphate) 8.48e-07 M, concentration(Phosphate) 0.005 M, concentration(Diphosphate) 0.0004 M, concentration(D-Fructose 6-phosphate) 0.005 M
  - forward direction; tissue cell suspension culture; activated by D-Fructose 2,6-bisphosphate; rate law Activation; pH 6.8, 25 °C; concentration(Diphosphate) 0.0002 M, concentration(D-Fructose 6-phosphate) 0.001 M, concentration(Phosphate) 0.0002 M, Activation constant(D-Fructose 2,6-bisphosphate) 2e-06 M
  - forward direction; tissue cell suspension culture; activated by D-Fructose 2,6-bisphosphate; rate law Activation; pH 6.8, 25 °C; concentration(D-Fructose 6-phosphate) 0.001 M, concentration(Diphosphate) 0.0002 M, concentration(Phosphate) 0.005 M, Activation constant(D-Fructose 2,6-bisphosphate) 4.75e-06 M
  - reverse direction; tissue cell suspension culture; rate law Michaelis-Menten; pH 6.8, 25 °C; Vmax 0.0001333 mol s^-1 g^-1, concentration(Phosphate) 0 to 0.005 M, Km(Phosphate) 0.00025 M, concentration(D-Fructose 1,6-bisphosphate) 0.0005 M
  - reverse direction; tissue cell suspension culture; activated by D-Fructose 2,6-bisphosphate; rate law Michaelis-Menten; pH 6.8, 25 °C; concentration(D-Fructose 1,6-bisphosphate) 0.0005 M, Km(Phosphate) 0.00025 M, concentration(D-Fructose 2,6-bisphosphate) 5e-06 M, Vmax 0.0004 mol s^-1 g^-1, concentration(Phosphate) 0 to 0.005 M
Dictyoglomus thermophilum: diphosphate---fructose-6-phosphate 1-phosphotransferase (EC 2.7.1.90), pfp (Q9KH71). Source: Purification and properties of the pyrophosphate-dependent phosphofructokinase from Dictyoglomus thermophilum Rt46 B.1 (PMID 10356999).
  - forward direction; cofactor Mg2+; pH 6, 50 °C; Vmax 7.7e-05 katal g^-1, concentration(Diphosphate) 0.003 M, concentration(Mg2+) 0.0035 M, Km(D-Fructose 6-phosphate) 0.000228 M
  - forward direction; cofactor Mg2+; pH 6, 50 °C; Km(Diphosphate) 2.2e-05 M, concentration(D-Fructose 6-phosphate) 0.005 M, concentration(Mg2+) 0.0035 M, Vmax 8.834e-05 katal g^-1
  - reverse direction; cofactor Mg2+; pH 7.3, 50 °C; Vmax 2.5e-06 katal g^-1, concentration(Phosphate) 0.02 M, concentration(Mg2+) 0.0035 M, Km(D-Fructose 1,6-bisphosphate) 0.0029 M
  - reverse direction; cofactor Mg2+; pH 7.3, 50 °C; concentration(Mg2+) 0.0035 M, Vmax 1e-05 katal g^-1, concentration(D-Fructose 1,6-bisphosphate) 0.01 M, Km(Phosphate) 0.0043 M
Entamoeba histolytica: diphosphate---fructose-6-phosphate 1-phosphotransferase (EC 2.7.1.90).
  - forward direction; rate law Michaelis-Menten; recombinant; pH 7, 37 °C; Vmax 0.004967 mol s^-1 g^-1, concentration(D-Fructose 6-phosphate) 1e-05 to 0.001 M, concentration(Diphosphate) 0.001 M, Km(D-Fructose 6-phosphate) 0.000455 M, kcat/Km(D-Fructose 6-phosphate) 1.4e-06 M^-1 s^-1, kcat 626 s^-1
  - forward direction; rate law Michaelis-Menten; recombinant; pH 6, 37 °C; Vmax 0.001867 mol s^-1 g^-1, kcat 235 s^-1, concentration(Diphosphate) 0.001 M, Km(D-Fructose 6-phosphate) 0.000695 M, concentration(D-Fructose 6-phosphate) 1e-05 to 0.001 M, kcat/Km(D-Fructose 6-phosphate) 3.4e-07 M^-1 s^-1
  - forward direction; rate law Michaelis-Menten; recombinant; pH 7, 37 °C; Km(Diphosphate) 5e-05 M, kcat 626 s^-1, kcat/Km(Diphosphate) 1.3e-05 M^-1 s^-1, concentration(Diphosphate) 0.0001 to 0.005 M, concentration(D-Fructose 6-phosphate) 0.001 M, Vmax 0.004967 mol s^-1 g^-1
  - forward direction; rate law Michaelis-Menten; recombinant; pH 6, 37 °C; concentration(D-Fructose 6-phosphate) 0.001 M, Km(Diphosphate) 0.00038 M, concentration(Diphosphate) 0.0001 to 0.005 M, kcat 235 s^-1, kcat/Km(Diphosphate) 6.2e-07 M^-1 s^-1, Vmax 0.001867 mol s^-1 g^-1
Entamoeba histolytica: diphosphate---fructose-6-phosphate 1-phosphotransferase (EC 2.7.1.90). Source: Pyrophosphate:D-fructose 6-phosphate 1-phosphotransferase. A new enzyme with the glycolytic function of 6-phosphofructokinase (PMID 4372217).
  - forward direction; cofactor Mg2+; rate law Michaelis-Menten; pH 7, 30 °C; concentration(D-Fructose 6-phosphate) 2.5e-05 to 0.0002 M, Vmax 4.167e-06 M s^-1, concentration(Diphosphate) 0 to 0.000125 M, concentration(Mg2+) 0.0025 M, Km(Diphosphate) 1.4e-05 M
  - forward direction; cofactor Mg2+; rate law Michaelis-Menten; pH 7, 30 °C; concentration(Diphosphate) 1.5e-05 to 0.000125 M, concentration(Mg2+) 0.0025 M, Km(D-Fructose 6-phosphate) 3.8e-05 M, concentration(D-Fructose 6-phosphate) 0 to 0.0002 M, Vmax 4.167e-06 M s^-1
  - reverse direction; cofactor Mg2+; rate law Michaelis-Menten; pH 7, 30 °C; concentration(Mg2+) 0.0025 M, concentration(D-Fructose 1,6-bisphosphate) 1.4e-05 to 0.0001 M, concentration(Phosphate) 0 to 0.002 M, Km(Phosphate) 0.0008 M, Vmax 2.833e-06 M s^-1
  - reverse direction; cofactor Mg2+; rate law Michaelis-Menten; pH 7, 30 °C; concentration(D-Fructose 1,6-bisphosphate) 0 to 0.0001 M, Km(D-Fructose 1,6-bisphosphate) 1.8e-05 M, concentration(Mg2+) 0.0025 M, concentration(Phosphate) 0.00025 to 0.002 M, Vmax 2.833e-06 M s^-1
Entamoeba histolytica: diphosphate---fructose-6-phosphate 1-phosphotransferase (EC 2.7.1.90), PPi-PFK (Q24812), EHI_000730 (C4LZC2). Source: Glycolysis in Entamoeba histolytica (PMID 15794763).
  - reverse direction; rate law Michaelis-Menten; recombinant; pH 7, 37 °C; Vmax 0.006533 mol s^-1 g^-1, kcat/Km(D-Fructose 1,6-bisphosphate) 6.6e-06 M^-1 s^-1, kcat 823 s^-1, concentration(D-Fructose 1,6-bisphosphate) 4e-06 to 0.0015 M, Km(D-Fructose 1,6-bisphosphate) 0.000124 M
  - reverse direction; rate law Michaelis-Menten; recombinant; pH 6, 37 °C; kcat 710 s^-1, kcat/Km(D-Fructose 1,6-bisphosphate) 6.5e-06 M^-1 s^-1, concentration(D-Fructose 1,6-bisphosphate) 4e-06 to 0.0015 M, Vmax 0.005633 mol s^-1 g^-1, Km(D-Fructose 1,6-bisphosphate) 0.000109 M
  - reverse direction; rate law Michaelis-Menten; recombinant; pH 7, 37 °C; kcat 823 s^-1, kcat/Km(Phosphate) 5.7e-07 M^-1 s^-1, concentration(D-Fructose 1,6-bisphosphate) 0.001 M, concentration(Phosphate) 0.0002 to 0.015 M, Km(Phosphate) 0.00144 M, Vmax 0.006533 mol s^-1 g^-1
  - reverse direction; rate law Michaelis-Menten; recombinant; pH 6, 37 °C; concentration(Phosphate) 0.0002 to 0.015 M, concentration(D-Fructose 1,6-bisphosphate) 0.001 M, Vmax 0.005633 mol s^-1 g^-1, kcat/Km(Phosphate) 3.1e-07 M^-1 s^-1, Km(Phosphate) 0.0023 M, kcat 710 s^-1
Musa acuminata: diphosphate---fructose-6-phosphate 1-phosphotransferase (EC 2.7.1.90).
  - forward direction; rate law Michaelis-Menten; pH 7.3, 25 °C; Vmax 1e-05 mol s^-1 g^-1, concentration(Diphosphate) 0.001 M, Km(D-Fructose 6-phosphate) 0.0011 M, concentration(D-Fructose 6-phosphate) 0 to 0.004 M
  - forward direction; rate law Michaelis-Menten; pH 7.3, 25 °C; Vmax 1e-05 mol s^-1 g^-1, Km(Diphosphate) 9.3e-05 M, concentration(D-Fructose 1,6-bisphosphate) 0.004 M, concentration(Diphosphate) 0 to 0.001 M
  - forward direction; rate law Michaelis-Menten; pH 7.3, 25 °C; concentration(Diphosphate) 0.001 M, concentration(D-Fructose 6-phosphate) 0 to 0.004 M, concentration(D-Fructose 2,6-bisphosphate) 5e-06 M, Km(D-Fructose 6-phosphate) 3.2e-05 M, Vmax 0.000235 mol s^-1 g^-1
  - forward direction; rate law Michaelis-Menten; pH 7.3, 25 °C; Vmax 0.000235 mol s^-1 g^-1, concentration(D-Fructose 2,6-bisphosphate) 5e-06 M, concentration(Diphosphate) 0 to 0.001 M, Km(Diphosphate) 9.7e-06 M, concentration(D-Fructose 1,6-bisphosphate) 0.004 M
  - reverse direction; rate law Michaelis-Menten; pH 7, 25 °C; Vmax 0.0001267 mol s^-1 g^-1, Km(Phosphate) 0.00038 M, concentration(Phosphate) 0 to 0.005 M, concentration(D-Fructose 1,6-bisphosphate) 0.0005 M
  - reverse direction; rate law Michaelis-Menten; pH 7, 25 °C; concentration(D-Fructose 1,6-bisphosphate) 0.0005 M, concentration(D-Fructose 2,6-bisphosphate) 5e-06 M, Vmax 0.00023 mol s^-1 g^-1, Km(Phosphate) 0.00041 M, concentration(Phosphate) 0 to 0.005 M
  - reverse direction; rate law Hill Cooperativity; pH 7, 25 °C; concentration(D-Fructose 1,6-bisphosphate) 0 to 0.0005 M, S_half(D-Fructose 1,6-bisphosphate) 8.2e-05 M, Hill coefficient(D-Fructose 1,6-bisphosphate) 1.7, concentration(Phosphate) 0.005 M, Vmax 0.0001267 mol s^-1 g^-1
  - reverse direction; rate law Hill Cooperativity; pH 7, 25 °C; concentration(D-Fructose 2,6-bisphosphate) 5e-06 M, concentration(Phosphate) 0.005 M, Hill coefficient(D-Fructose 1,6-bisphosphate) 1, Vmax 0.00023 mol s^-1 g^-1, concentration(D-Fructose 1,6-bisphosphate) 0 to 0.0005 M, S_half(D-Fructose 1,6-bisphosphate) 2.5e-05 M
  - forward direction; rate law Activation; pH 7.3, 25 °C; concentration(D-Fructose 2,6-bisphosphate) 5e-06 M, Activation constant(D-Fructose 2,6-bisphosphate) 8e-09 M, concentration(D-Fructose 6-phosphate) 0.004 M, concentration(Diphosphate) 0.001 M
Naegleria fowleri: diphosphate---fructose-6-phosphate 1-phosphotransferase (EC 2.7.1.90).
  - forward direction; rate law Michaelis-Menten; pH 7, 30 °C; concentration(AMP) 0.0005 M, Km(D-Fructose 6-phosphate) 1e-05 M, concentration(Diphosphate) 0.0005 M, concentration(Mg2+) 0.005 M, concentration(D-Fructose 6-phosphate) 0 to 0.001 M
  - forward direction; rate law Michaelis-Menten; pH 7, 30 °C; concentration(Mg2+) 0.005 M, Km(Diphosphate) 1.5e-05 M, concentration(AMP) 0.0005 M, concentration(D-Fructose 6-phosphate) 0.001 M, concentration(Diphosphate) 0 to 0.0005 M
  - reverse direction; pH 7, 30 °C; concentration(Phosphate) 0.005 M, concentration(Mg2+) 0.005 M, concentration(AMP) 0.0005 M, Km(D-Fructose 1,6-bisphosphate) 3.5e-05 M, concentration(D-Fructose 1,6-bisphosphate) 0 to 0.0005 M
  - reverse direction; pH 7, 30 °C; concentration(D-Fructose 1,6-bisphosphate) 0.0005 M, concentration(AMP) 0.0005 M, Km(Phosphate) 0.00059 M, concentration(Phosphate) 0 to 0.005 M, concentration(Mg2+) 0.005 M
  - forward direction; pH 7, 30 °C; concentration(Diphosphate) 0.0005 M, concentration(AMP) 0 to 0.0005 M, concentration(D-Fructose 6-phosphate) 0.001 M, Activation constant(AMP) 2e-06 M, concentration(Mg2+) 0.005 M
Naegleria fowleri: diphosphate---fructose-6-phosphate 1-phosphotransferase (EC 2.7.1.90), Q27705. Source: Pyrophosphate-dependent phosphofructokinase from the amoeba Naegleria fowleri, an AMP-sensitive enzyme (PMID 8391256).
  - forward direction; activated by AMP; cofactor Mg2+; pH 7, 30 °C; concentration(D-Fructose 6-phosphate) 0.001 M, Activation constant(Mg2+) 4e-05 M, concentration(Diphosphate) 0.0005 M, concentration(Mg2+) 0 to 0.005 M, concentration(AMP) 0.0005 M
Phaseolus coccineus: diphosphate---fructose-6-phosphate 1-phosphotransferase (EC 2.7.1.90).
  - forward direction; rate law Michaelis-Menten; pH 7.4, 21 °C; concentration(Fructose 2,6-bisphosphate) 1e-06 M, concentration(D-Fructose 6-phosphate) 0 to 0.005 M, Km(D-Fructose 6-phosphate) 0.00041 M, concentration(Mg2+) 0.0005 M
Phaseolus coccineus: diphosphate---fructose-6-phosphate 1-phosphotransferase (EC 2.7.1.90). Source: The characteristics of pyrophosphate: D-fructose-6-phosphate 1-phosphotransferases from Sansevieria trifasciata leaves and Phaseolus coccineus stems (PMID 2825454).
  - forward direction; tissue stem; cofactor Mg2+; rate law Hill Cooperativity; pH 7.4, 21 °C; concentration(D-Fructose 6-phosphate) 0.005 M, concentration(Mg2+) 0.0005 M, Hill coefficient(Diphosphate) 2.3 to 2.4, concentration(Diphosphate) 0 to 5e-05 M, S_half(Diphosphate) 2e-05 M
  - forward direction; tissue stem; activated by Fructose 2,6-bisphosphate; cofactor Mg2+; rate law Michaelis-Menten; pH 7.4, 21 °C; Km(Diphosphate) 1.2e-05 M, concentration(D-Fructose 6-phosphate) 0.005 M, concentration(Mg2+) 0.0005 M, concentration(Diphosphate) 0 to 5e-05 M, concentration(Fructose 2,6-bisphosphate) 1e-06 M
  - forward direction; tissue stem; cofactor Mg2+; rate law Hill Cooperativity; pH 7.4, 21 °C; concentration(D-Fructose 6-phosphate) 0 to 0.005 M, concentration(Diphosphate) 0.0005 M, Hill coefficient(D-Fructose 6-phosphate) 2.2, concentration(Mg2+) 0.0005 M, S_half(D-Fructose 6-phosphate) 0.0043 M
  - forward direction; tissue stem; activated by Fructose 2,6-bisphosphate; cofactor Mg2+; rate law Michaelis-Menten; pH 7.4, 21 °C; concentration(Fructose 2,6-bisphosphate) 1e-06 M, Km(D-Fructose 6-phosphate) 0.00058 M, concentration(D-Fructose 6-phosphate) 0 to 0.005 M, concentration(Mg2+) 0.0005 M, concentration(Diphosphate) 0.0005 M
  - reverse direction; tissue stem; cofactor Mg2+; rate law Hill Cooperativity; pH 7.6; concentration(Mg2+) 0.005 M, Hill coefficient(D-Fructose 1,6-bisphosphate) 1.9, concentration(Phosphate) 0.001 M, S_half(D-Fructose 1,6-bisphosphate) 0.00029 M, concentration(D-Fructose 1,6-bisphosphate) 0 to 0.0005 M
  - reverse direction; tissue stem; activated by Fructose 2,6-bisphosphate; cofactor Mg2+; rate law Michaelis-Menten; pH 7.6; concentration(Phosphate) 0.001 M, Km(D-Fructose 1,6-bisphosphate) 0.00028 M, concentration(Mg2+) 0.005 M, concentration(Fructose 2,6-bisphosphate) 1e-06 M, concentration(D-Fructose 1,6-bisphosphate) 0 to 0.0005 M
  - reverse direction; tissue stem; cofactor Mg2+
  - reverse direction; tissue stem; activated by Fructose 2,6-bisphosphate; cofactor Mg2+; rate law Michaelis-Menten; pH 7.6; concentration(Phosphate) 0 to 0.001 M, concentration(D-Fructose 1,6-bisphosphate) 0.0015 M, concentration(Mg2+) 0.005 M, Km(Phosphate) 0.00024 M, concentration(Fructose 2,6-bisphosphate) 1e-06 M
  - forward direction; tissue stem; activated by Fructose 2,6-bisphosphate; cofactor Mg2+; rate law Michaelis-Menten; pH 7.4, 21 °C; concentration(Mg2+) 0.0005 M, Km(Diphosphate) 1.1e-05 M, concentration(Fructose 2,6-bisphosphate) 1e-06 M, concentration(D-Fructose 6-phosphate) 0.005 M
  - reverse direction; tissue stem; activated by Fructose 2,6-bisphosphate; cofactor Mg2+; rate law Michaelis-Menten; pH 7.6; concentration(Mg2+) 0.005 M, Km(D-Fructose 1,6-bisphosphate) 0.00031 M, concentration(D-Fructose 1,6-bisphosphate) 0 to 0.00075 M, concentration(Fructose 2,6-bisphosphate) 1e-06 M
  - reverse direction; tissue stem; activated by Fructose 2,6-bisphosphate; cofactor Mg2+; rate law Michaelis-Menten; pH 7.6; concentration(Fructose 2,6-bisphosphate) 1e-06 M, concentration(D-Fructose 1,6-bisphosphate) 0.00075 M, Km(Phosphate) 0.00018 M, concentration(Mg2+) 0.005 M
  - forward direction; tissue stem; activated by Fructose 2,6-bisphosphate; cofactor Mg2+; rate law Activation; pH 7.4, 21 °C; Activation constant(Fructose 2,6-bisphosphate) 1e-08 M, concentration(Fructose 2,6-bisphosphate) 0 to 1e-06 M, concentration(Mg2+) 0.0005 M, concentration(D-Fructose 6-phosphate) 0.005 M
Porphyromonas gingivalis: diphosphate---fructose-6-phosphate 1-phosphotransferase (EC 2.7.1.90).
  - forward direction; rate law Michaelis-Menten; recombinant; pH 7.5, 37 °C; Km(D-Fructose 6-phosphate) 0.0022 ± 0.0001 M, concentration(D-Fructose 6-phosphate) 0.0002 to 0.01 M, Vmax 0.004633 ± 0.0005667 mol s^-1 g^-1, concentration(Diphosphate) 0.001 M
  - reverse direction; rate law Michaelis-Menten; recombinant; pH 7.5, 37 °C; Km(D-Fructose 1,6-bisphosphate) 0.00011 ± 3e-05 M, concentration(Phosphate) 0.005 M, concentration(D-Fructose 1,6-bisphosphate) 1e-05 to 0.001 M, Vmax 0.003167 ± 0.0002333 mol s^-1 g^-1
Propionibacterium freudenreichii subsp. shermanii: diphosphate---fructose-6-phosphate 1-phosphotransferase (EC 2.7.1.90).
  - forward direction; recombinant; pH 7.2, 30 °C; Km(D-Fructose 6-phosphate) 4.6e-05 ± 2e-06 M, Km(Diphosphate) 1.15e-05 ± 6e-07 M, concentration(D-Fructose 6-phosphate) 4.6e-06 to 0.00046 M, kcat 284 ± 3 s^-1, concentration(Diphosphate) 1.15e-06 to 0.000115 M
Propionibacterium freudenreichii subsp. shermanii: diphosphate---fructose-6-phosphate 1-phosphotransferase (EC 2.7.1.90), pfp (P29495). Source: Isolation and characterization of a pyrophosphate-dependent phosphofructokinase from Propionibacterium shermanii (PMID 171261).
  - forward direction; cofactor Mg2+; pH 7.4, 20 °C; concentration(Mg2+) 0.00357 M, Km(D-Fructose 6-phosphate) 0.0001 M, concentration(D-Fructose 6-phosphate) 1.4e-05 to 0.00014 M, Vmax 0.0043 mol s^-1 g^-1, concentration(Diphosphate) 0.001 M
  - forward direction; cofactor Mg2+; pH 7.4, 20 °C; concentration(D-Fructose 6-phosphate) 0.00142 M, Km(Diphosphate) 6.9e-05 M, concentration(Mg2+) 0.00357 M, concentration(Diphosphate) 1.4e-05 to 4.2e-05 M, Vmax 0.0043 mol s^-1 g^-1
  - reverse direction; cofactor Mg2+; pH 6.8, 20 °C; concentration(Mg2+) 0.00357 M, Vmax 0.003867 mol s^-1 g^-1, concentration(D-Fructose 1,6-bisphosphate) 5.1e-06 to 6.1e-05 M, concentration(Phosphate) 0.00571 M, Km(D-Fructose 1,6-bisphosphate) 5.1e-05 M
  - reverse direction; cofactor Mg2+; pH 6.8, 20 °C; concentration(D-Fructose 1,6-bisphosphate) 0.00142 M, concentration(Mg2+) 0.00357 M, concentration(Phosphate) 0.00014 to 0.00114 M, Vmax 0.003867 mol s^-1 g^-1, Km(Phosphate) 0.0006 M
  - reverse direction; cofactor Mg2+; pH 6.8, 20 °C; concentration(Phosphate) 0.00571 M, Km(Mg2+) 8.3e-05 M, concentration(Mg2+) 0 to 0.00357 M, concentration(D-Fructose 1,6-bisphosphate) 0.00142 M
  - reverse direction; cofactor Mn2+; pH 6.8, 20 °C; concentration(Phosphate) 0.00571 M, Km(Mn2+) 6.4e-05 M, concentration(D-Fructose 1,6-bisphosphate) 0.00142 M